Left side:
- D-serine [D-serine zwitterion]: CHEBI:35247; formula C3H7NO3, charge 0; SMILES [NH3+][C@H](CO)C(=O)[O-]
- NAD(+) [NAD(1−)]: CHEBI:57540; formula C21H26N7O14P2, charge -1; SMILES NC(=O)c1ccc[n+]([C@@H]2O[C@H](COP(=O)([O-])OP(=O)([O-])OC[C@H]3O[C@@H](n4cnc5c(N)ncnc54)[C@H](O)[C@@H]3O)[C@@H](O)[C@H]2O)c1
- H2O [water]: CHEBI:15377; formula H2O, charge 0; SMILES O
Right side:
- 3-hydroxypyruvate: CHEBI:17180; formula C3H3O4, charge -1; SMILES O=C([O-])C(=O)CO
- NH4(+) [ammonium]: CHEBI:28938; formula H4N, charge 1; SMILES [NH4+]
- NADH [NADH(2−)]: CHEBI:57945; formula C21H27N7O14P2, charge -2; SMILES NC(=O)C1=CN([C@@H]2O[C@H](COP(=O)([O-])OP(=O)([O-])OC[C@H]3O[C@@H](n4cnc5c(N)ncnc54)[C@H](O)[C@@H]3O)[C@@H](O)[C@H]2O)C=CC1
- H(+) [hydron]: CHEBI:15378; formula H, charge 1; SMILES [H+]
Reaction SMILES (left to right): [NH3+][C@H](CO)C(=O)[O-].NC(=O)C1=CC=C[N+]([C@@H]2O[C@H](COP(=O)([O-])OP(=O)([O-])OC[C@H]3O[C@@H](N4C=NC5=C4N=CN=C5N)[C@H](O)[C@@H]3O)[C@@H](O)[C@H]2O)=C1.[H]O[H]>>O=C([O-])C(=O)CO.[H][N+]([H])([H])[H].NC(=O)C1=CN([C@@H]2O[C@H](COP(=O)([O-])OP(=O)([O-])OC[C@H]3O[C@@H](N4C=NC5=C4N=CN=C5N)[C@H](O)[C@@H]3O)[C@@H](O)[C@H]2O)C=CC1.[H+]
Status: approved, chemically balanced.

Enzymes curated in Swiss-Prot (1 proteins, 1 organisms):
- Streptomyces virginiae (Streptomyces cinnamonensis): ADK75_29445, Amine dehydrogenase (A0A0L8M630; experimental)

These participants make up RHEA:77027: D-serine + NAD(+) + H2O = 3-hydroxypyruvate + NH4(+) + NADH + H(+)
Comment: Published in: Itoh, N., Yachi, C. and Kudome, T. Determining a novel NAD+-dependent amine dehydrogenase with a broad substrate range from Streptomyces virginiae IFO 12827: purification and characterization. Journal of Molecular Catalysis B: Enzymatic 10 (2000) 281–290. DOI:10.1016/S1381-1177(00)00111-9
